Ortholog: COX assembly mitochondrial protein 2
KEGG ortholog K18172
Symbol: CMC2

Functional classification
  KEGG Orthology (KO) > Brite Hierarchies > Protein families: genetic information processing > Mitochondrial biogenesis
  Mitochondrial biogenesis > Mitochondrial quality control factors > Mitochondrial respiratory chain complex assembly factors > Complex-IV assembly factors

Genes in model organisms
  Homo sapiens (human): CMC2
  Mus musculus (house mouse): Cmc2
  Drosophila melanogaster (fruit fly): CG42375
  Caenorhabditis elegans (nematode): C35D10.17
  Saccharomyces cerevisiae (budding yeast): CMC2
  Arabidopsis thaliana (thale cress): AT4G21192
  Rattus norvegicus (rat): Cmc2
  Danio rerio (zebrafish): cmc2
  Schizosaccharomyces pombe (fission yeast): cmc1
  Oryza sativa japonica (Japanese rice): 107276847

References
  Horn D et al. The conserved mitochondrial twin Cx9C protein Cmc2 Is a Cmc1 homologue essential for cytochrome c oxidase biogenesis. J Biol Chem 285:15088-99 (2010) PMID:20220131
